Reaction: H2O + O2 + 1,4-Bis(3-aminopropyl)-piperazine <-> NH3 + H2O2 + 1-(3-Aminopropyl)-4-(3-aminopropanal)-piperazine (SABIO-RK)
MetaNetX Reaction: MNXR129761

Pisum sativum: diamine oxidase (EC 1.4.3.22).
  - H2O + 1,4-Bis(3-aminopropyl)-piperazine + O2 => 1-(3-Aminopropyl)-4-(3-aminopropanal)-piperazine + H2O2 + NH3; pH 7, 30 °C; Km(1,4-Bis(3-aminopropyl)-piperazine) 0.0017 M